Transport, Inner Membrane in Faecalibacterium prausnitzii
Subsystem of OptFlux repository model iFap484, a genome-scale metabolic model of Faecalibacterium prausnitzii. It holds 5 reactions and 2 genes.

reaction | equation | compartment | EC | gene rule | PMID
sn-glycerol-3-phosphocholine transport via ABC system (periplasm) | ATP_C10H16N5O13P3 [cytosol] + H2O_H2O [cytosol] + sn-Glycero-3-phosphocholine_C8H20NO6P [extraorganism] -> ADP_C10H15N5O10P2 [cytosol] + H+ [cytosol] + Phosphate_H3O4P [cytosol] + sn-Glycero-3-phosphocholine_C8H20NO6P [cytosol] | several | - | FAEPRAA2165_00738 and FAEPRAA2165_03113 | -
sn-glycerol-3-phosphoethanolamine transport via ABC system (periplasm) | ATP_C10H16N5O13P3 [cytosol] + H2O_H2O [cytosol] + sn-Glycero-3-phosphoethanolamine_C5H14NO6P [extraorganism] -> ADP_C10H15N5O10P2 [cytosol] + H+ [cytosol] + Phosphate_H3O4P [cytosol] + sn-Glycero-3-phosphoethanolamine_C5H14NO6P [cytosol] | several | - | FAEPRAA2165_00738 and FAEPRAA2165_03113 | -
sn-glycerol-3-phosphoglycerol transport via ABC system (periplasm) | ATP_C10H16N5O13P3 [cytosol] + H2O_H2O [cytosol] + Glycerophosphoglycerol_C6H15O8P [extraorganism] -> ADP_C10H15N5O10P2 [cytosol] + H+ [cytosol] + Phosphate_H3O4P [cytosol] + Glycerophosphoglycerol_C6H15O8P [cytosol] | several | - | FAEPRAA2165_00738 and FAEPRAA2165_03113 | -
sn-glycerol-3-phosphoethanolamine transport via ABC system (periplasm) | ATP_C10H16N5O13P3 [cytosol] + H2O_H2O [cytosol] + sn-Glycero-3-phospho-1-inositol_C9H19O11P [extraorganism] -> ADP_C10H15N5O10P2 [cytosol] + H+ [cytosol] + Phosphate_H3O4P [cytosol] + sn-Glycero-3-phospho-1-inositol_C9H19O11P [cytosol] | several | - | FAEPRAA2165_00738 and FAEPRAA2165_03113 | -
sn-glycerol-3-phosphoserine transport via ABC system (periplasm) | ATP_C10H16N5O13P3 [cytosol] + H2O_H2O [cytosol] + Glycerophosphoserine_C6H13NO8P [extraorganism] -> ADP_C10H15N5O10P2 [cytosol] + H+ [cytosol] + Phosphate_H3O4P [cytosol] + Glycerophosphoserine_C6H13NO8P [cytosol] | several | - | FAEPRAA2165_00738 and FAEPRAA2165_03113 | -